Subunit: ZBTB17
Organism: Homo sapiens

Complexes listed under this subunit:
ZBTB17 x2, HUWE1 [PDB; PDB:7azx]
ZBTB17 x4 [PDB; PDB:7azw, PDB:2q81, PDB:3m52, PDB:7t58]
BCL6-ZBTB17 complex: BCL6, ZBTB17 [CORUM, Compleat; PMID 16142238]
HT_DM_Cluster319: ZBTB39, ZBTB17, KLHL36, NACC1, BACH2 [Compleat; PMID 22036573]
HT_DM_Cluster158: ZBTB39, BCL6, ZNF75D, FAM193A, ZBTB17, NOLC1, ZNF174, ABTB1, NACC2, ZNF75A, ZSCAN16, KBTBD4 [Compleat; PMID 22036573]